Regulon: Sauraur_010100008965 regulon
Organism: Staphylococcus aureus subsp. aureus USA300_TCH1516
Source: Abasy Atlas

Targets (3):
- USA300HOU_2135, CDF family cation diffusion facilitator
- USA300HOU_2134, transcriptional regulator CzrA
- Sauraur_010100008965, transcriptional regulator CzrA
